4-chloronitrobenzene degradation: steps and enzymes across species

Class: Xenobiotic degradation. Curated in 1 organisms.

Members:
- Chloronitrobenzene nitroreductase (EC 1.7.1.16), 1 protein: N-phenylhydroxylamine + 2 NADP(+) + H2O = nitrobenzene + 2 NADPH + 2 H(+)
- 2-aminophenol 1,6-dioxygenase subunit alpha, 1 protein
- 2-aminophenol 1,6-dioxygenase subunit beta (EC 1.13.11.74, 1.13.11.76), 1 protein: 2-aminophenol + O2 = 2-aminomuconate 6-semialdehyde; 2-amino-5-chlorophenol + O2 = 2-amino-5-chloromuconate 6-semialdehyde
- 2-amino-5-chloromuconic acid deaminase (EC 3.5.99.5), 1 protein: (2Z,4E)-2-aminomuconate + H2O = (3E)-2-oxohex-3-enedioate + NH4(+)
- 2-amino-5-chloromuconate deaminase (EC 3.5.99.11), 1 protein: (2Z,4E)-2-aminomuconate + H2O = (2Z,4E)-2-hydroxyhexa-2,4-dienedioate + NH4(+)
